SMB1 (SGD:S000000831)
GO-CAM causal activity model. Organism: Saccharomyces cerevisiae S288C.

Annotated activities:
- SMB1 has no recorded molecular function [GO_REF:0000015]
- SMB1 acts in mRNA splicing, via spliceosome [PMID 25897024]
Other statements:
- SMB1 (part of U1 snRNP) [PMID 9630245]
- SMB1 (part of U2-type prespliceosome) [PMID 16618970]
- SMB1 (part of U4/U6 x U5 tri-snRNP complex) [PMID 10377396]
- SMB1 (part of U5 snRNP) [PMID 11720285]